# CAPZA1
Organism: Homo sapiens

Complexes listed under this subunit:
S100B x2, CAPZA1 x2 [PDB; PDB:1mq1]